LL-diaminopimelate aminotransferase
EC 2.6.1.83
Class: Transferases > Transferring nitrogenous groups > Transaminases
Systematic name: LL-2,6-diaminoheptanedioate:2-oxoglutarate aminotransferase
Also called: LL-diaminopimelate transaminase; LL-DAP aminotransferase; LL-DAP-AT

Reaction:
LL-2,6-diaminoheptanedioate + 2-oxoglutarate = (S)-2,3,4,5-tetrahydropyridine-2,6-dicarboxylate + L-glutamate + H2O

Reactions in KEGG:
LL-2,6-Diaminoheptanedioate + 2-Oxoglutarate <=> 2,3,4,5-Tetrahydrodipicolinate + L-Glutamate + H2O (R07613)

Substrates:
LL-2,6-diaminoheptanedioate; 2-oxoglutarate

Products:
(S)-2,3,4,5-tetrahydropyridine-2,6-dicarboxylate; L-glutamate; H2O

Pathways:
Lysine biosynthesis (map00300)
Metabolic pathways (map01100)
Biosynthesis of secondary metabolites (map01110)

Comment:
A pyridoxal-phosphate enzyme. In vivo, the reaction occurs in the opposite direction to that shown above. This is one of the final steps in the lysine-biosynthesis pathway of plants (ranging from mosses to flowering plants). meso-Diaminoheptanedioate, an isomer of LL-2,6-diaminoheptanedioate, and the structurally related compounds lysine and ornithine are not substrates. 2-Oxoglutarate cannot be replaced by oxaloacetate or pyruvate. It is not yet known if the substrate of the biosynthetic reaction is the cyclic or acyclic form of tetrahydropyridine-2,6-dicarboxylate.

Orthologs:
LL-diaminopimelate aminotransferase (K10206): Arabidopsis ALD1, AGD2

History:
EC 2.6.1.83 created 2006

References:
Hudson AO et al. An LL-diaminopimelate aminotransferase defines a novel variant of the lysine biosynthesis pathway in plants. Plant Physiol 140:292-301 (2006) PMID:16361515
